enabled by Fmo1 Mmus PMID:24792439
Organism: Mus musculus
Type: Gene Ontology causal activity model
Gene products: Fmo1, Fmo2, Fmo4

Steps, upstream to downstream:
1. activity of Fmo1 [PMID 24792439]
   is causally upstream of or within energy homeostasis [PMID 24792439]

2. activity of Fmo1 [PMID 24792439]
   is causally upstream of or within step 3 (negative regulation of fatty acid oxidation) [PMID 24792439]

3. negative regulation of fatty acid oxidation
   occurs in: skeletal muscle [PMID 24792439]

4. activity of Fmo2 [PMID 24792439]
   is causally upstream of or within energy homeostasis [PMID 24792439]

5. activity of Fmo2 [PMID 24792439]
   is causally upstream of or within step 6 (negative regulation of fatty acid oxidation) [PMID 24792439]

6. negative regulation of fatty acid oxidation
   occurs in: skeletal muscle [PMID 24792439]

7. activity of Fmo4 [PMID 24792439]
   is causally upstream of or within energy homeostasis [PMID 24792439]

8. activity of Fmo4 [PMID 24792439]
   is causally upstream of or within step 9 (negative regulation of fatty acid oxidation) [PMID 24792439]

9. negative regulation of fatty acid oxidation
   occurs in: skeletal muscle [PMID 24792439]